Lucumin
KEGG compound C08335
Also called: Benzeneacetonitrile,alpha-((6-O-beta-D-xylopyranosyl-beta-D-glucopyranosyl)oxy)-,(R)-; Mandelonitrile primeveroside

[Properties]
- Formula: C19H25NO10
- Exact mass: 427.1478
- Mol weight: 427.40

[Classification]
- Phytochemical compounds > Amino acid related compounds > Cyanogenic glucosides > Cyanogenic glucosides derived from phenylalanine
- Glycosides > O-glycosides > Cyanogenic glycosides

[Cross-references]
- CAS: 1392-28-5
- PubChem: 10533
- ChEBI: 6559
- KNApSAcK: C00001449
- J-GLOBAL: J14.192E
